Delta(14)-sterol reductase (TM7SF2, UniProt O76062)

Organism: Homo sapiens
EC: 1.3.1.70

Reactions catalysed
4,4-Dimethylcholesta-8,14,24-trienol + NADPH => 4,4-Dimethyl-5a-cholesta-8,24-dien-3-b-ol + NADP

Function
Involved in the conversion of lanosterol to cholesterol.